# Kanamycin B
KEGG compound C00825
Also called: Bekanamycin; Nebramycin factor 5

[Properties]
  Formula: C18H37N5O10
  Exact mass: 483.2540
  Mol weight: 483.51

[Reactions]
  Acetyl-CoA + Kanamycin B <=> CoA + N6'-Acetylkanamycin-B (R01889, EC 2.3.1.82)
  Kanamycin B + 2-Oxoglutarate + Oxygen <=> 2'-Dehydrokanamycin A + Succinate + Ammonia + CO2 (R10312, EC 1.14.11.37)
  UDP-kanosamine + Neamine <=> UDP + Kanamycin B (R10425, EC 2.4.1.301)
  Kanamycin B + 2-Oxoglutarate <=> 6'-Oxokanamycin C + L-Glutamate (R11270, EC 2.6.1.94)
  Kanamycin B + Carbamoyl phosphate + ATP + H2O <=> Nebramycin factor 4 + AMP + Diphosphate + Orthophosphate (R11279, EC 6.1.2.2)

[Pathways]
  Neomycin, kanamycin and gentamicin biosynthesis (map00524)
  Biosynthesis of secondary metabolites (map01110)

[Classification]
  Secondary metabolites in pathway maps [br08011.html] > Biosynthetic pathways and modules of secondary metabolites

[Comment]
  Component of Kanamycin
  Same as: D07497

[Cross-references]
  CAS: 4696-76-8
  PubChem: 4083
  ChEBI: 28098
  KNApSAcK: C00018692
  PDB-CCD: 9CS[PDBj]
  J-GLOBAL: J8.763G
